ganoderic acid C2
Mus musculus, Comparative Toxicogenomics Database, MeSH C557338

Interactions in context:
- ganoderic acid C2 inhibits the reaction [Cyclophosphamide results in decreased expression of IFNG protein] (PMID 37853057)
- ganoderic acid C2 inhibits the reaction [Cyclophosphamide results in decreased expression of IGHA protein] (PMID 37853057)
- ganoderic acid C2 inhibits the reaction [Cyclophosphamide results in decreased expression of IGHG1 protein] (PMID 37853057)
- ganoderic acid C2 inhibits the reaction [Cyclophosphamide results in decreased expression of IL12A protein] (PMID 37853057)
- ganoderic acid C2 inhibits the reaction [Cyclophosphamide results in decreased expression of IL12B protein] (PMID 37853057)
- ganoderic acid C2 inhibits the reaction [Cyclophosphamide results in decreased expression of IL4 protein] (PMID 37853057)
- ganoderic acid C2 inhibits the reaction [Cyclophosphamide results in decreased expression of STAT3 mRNA] (PMID 37853057)
- ganoderic acid C2 inhibits the reaction [Cyclophosphamide results in decreased expression of TNF mRNA] (PMID 37853057)
- ganoderic acid C2 inhibits the reaction [Cyclophosphamide results in decreased expression of TNF protein] (PMID 37853057)

Effects on cell and tissue processes:
- ganoderic acid C2 inhibits the reaction [Cyclophosphamide results in decreased lymphocyte mediated immunity], in Lymphocytes (PMID 37853057)
- ganoderic acid C2 inhibits the reaction [Cyclophosphamide results in decreased neutrophil mediated immunity], in Neutrophils (PMID 37853057)
